Reaction: 3'-Phosphoadenylyl sulfate + D-Tyrosine <-> Adenosine 3',5'-bisphosphate + D-Tyrosyl sulfate (SABIO-RK)

Homo sapiens: aryl sulfotransferase (EC 2.8.2.1).
  D-Tyrosine + 3'-Phosphoadenylyl sulfate => D-Tyrosyl sulfate + Adenosine 3',5'-bisphosphate; recombinant; pH 8.75, 37 °C; Vmax/Km(D-Tyrosine) 0.0003907 l g^-1 s^-1, Vmax 1.407e-07 ± 1.833e-08 mol s^-1 g^-1, concentration(Mn2+) 0.01 M, Km(D-Tyrosine) 0.00036 ± 6e-05 M